Organism: Homo sapiens
Source: CollecTRI2
Regulator class: DNA-binding transcription factor
Content: signed links from curated resources and from text mining of abstracts (ExTRI2); counts in brackets are statements of an increase or a decrease

Activated targets (5):
- CTSD (cathepsin D): ExTRI2; PMID 37144628
- KLF1 (KLF transcription factor 1): ExTRI2; PMID 34940950
- MYH6 (myosin heavy chain 6): ExTRI2; PMID 37144628
- MYH7 (myosin heavy chain 7): ExTRI2; PMID 37144628
- TFEB (transcription factor EB): ExTRI2; PMID 37144628

Repressed targets (7):
- GATA1 (GATA binding protein 1): ExTRI2; PMID 34940950
- TIAM1 (TIAM Rac1 associated GEF 1): ExTRI2; PMID 34940950
- TP53 (tumor protein p53): ExTRI2 (0 up, 2 down); PMID 17910948
- MDM2 (MDM2 proto-oncogene): ExTRI2, GEREDB (2 up, 1 down); PMID 17910948
- EP300 (EP300 lysine acetyltransferase): ExTRI2, GEREDB (1 up, 2 down); PMID 17910948
- TH (tyrosine hydroxylase): ExTRI2; PMID 35124181
- CDKN1A (cyclin dependent kinase inhibitor 1A): ExTRI2; PMID 17910948

Targets with no sign in the literature, given a positive sign by the database's default rules (9):
- ATG9A (autophagy related 9A): ExTRI2; PMID 7209453
- BAX (BCL2 associated X, apoptosis regulator): ExTRI2; PMID 28765950
- BCL2 (BCL2 apoptosis regulator): ExTRI2; PMID 28765950
- CASP3 (caspase 3): ExTRI2; PMID 28765950
- ICAM1 (intercellular adhesion molecule 1): ExTRI2; PMID 31884209
- MAP1LC3A (microtubule associated protein 1 light chain 3 alpha): ExTRI2; PMID 7209453
- NR3C1 (nuclear receptor subfamily 3 group C member 1): ExTRI2; PMID 19008334
- NUP62 (nucleoporin 62): ExTRI2; PMID 7209453
- WIPI2 (WD repeat domain, phosphoinositide interacting 2): ExTRI2; PMID 7209453

Regulator: ZKSCAN4 (zinc finger with KRAB and SCAN domains 4)
